Organism: Homo sapiens

Regulation collected from pathway and interaction resources:
AR (Androgen receptor) regulates transcription of [this gene product] [HTRIdb; PMID 20610535]
Transcription factors without a cited paper, each regulates transcription of [this gene product]: STAT1 [HOCOMOCO, KEGG, PAZAR, DoRothEA confidence A]
Binding partners, no direction known: EHMT2 [SPIKE; PMID 17584299]

Intercellular roles and location: intracellular

Target: ZNF200
Identifier: P98182
Protein name: Zinc finger protein 200